# AUR3

Organism: Arabidopsis thaliana
Source: iPTMnet
Note: the organism is that of the substrates

Substrates (phosphorylation sites) (1):
- HTR12 (Histone superfamily protein): S65 (RLIMS-P); PMID 31404279
